phytochromobilin biosynthesis (MetaCyc pathway; reactions matched in BKMS-react)

1. (3Z)-phytochromobilin + oxidized ferredoxin = biliverdin IXalpha + reduced ferredoxin + 2 H+
   enzyme: phytochromobilin:ferredoxin oxidoreductase (EC 1.3.7.4) [Arabidopsis thaliana HY2]
   note: natural substrates, generic, protein
   ids: KEGG R03678; MetaCyc 1.3.7.4-RXN; BRENDA BR40357
2. (3Z)-phytochromobilin = (3E)-phytochromobilin
   enzyme:  (EC 5.2.1)
   note: natural substrates
   ids: MetaCyc RXN-13968
3. protoheme + 6 reduced ferredoxin [iron-sulfur] cluster + 3 O2 + 6 H+ = biliverdin + Fe2+ + CO + 6 oxidized ferredoxin [iron-sulfur] cluster + 3 H2O
   enzyme: heme oxygenase (biliverdin-producing, ferredoxin) (EC 1.14.15.20)
   note: natural substrates, generic, protein
   ids: MetaCyc RXN-17523; BRENDA BR51703
Gene names in square brackets are Swiss-Prot proteins with that EC number.